ADIPOR2: pathway-derived functional interactions
Reactome functional interaction network. Organism: Homo sapiens.

- ADIPOR2 is acted on by [expression control] SREBF1.
- ADIPOR2 is functionally linked, without direction, to [same complex, shared input] ADIPOQ.
- ADIPOR2 is functionally linked, without direction, to [same complex] ADIPOR1.